Relations of Homo sapiens EFHC2 in Comparative Toxicogenomics Database, through Pathway Commons
This database curates links between chemicals and genes. Its gene-to-gene pairs are inferred by rule, often only because both genes are linked to the same chemical, so the cited papers may not show a direct effect.

EFHC2 has its expression controlled by NOG [PMID 27188386].
EFHC2 is affected by 17beta-estradiol [PMID 31614463, 32622090]; N(alpha)-methyl-L-tryptophan [PMID 31054353]; all-trans-retinoic acid [PMID 33167477]; benzo[a]pyrene [PMID 22316170, 27901495]; dorsomorphin [PMID 27188386]; entinostat [PMID 27188386]; hydroquinone O-beta-D-glucopyranoside [PMID 17103032]; mercury dibromide [PMID 27188386]; methylmercury chloride [PMID 28001369]; nickel atom [PMID 24768652, 25583101]; phenylmercury acetate [PMID 26272509, 27188386]; sunitinib [PMID 31533062]; valproic acid [PMID 25979313, 27188386].